Relations between molecules in a Homo sapiens pathway from PANTHER.
The pairs below are inferred automatically from reactions and complexes. Any citations are for those, not for the pair itself.

dopamine affects SLC6A3 [PMID 20875051, 33785354].
(R)-noradrenaline affects SLC18A1 [PMID 8245983]; SLC18A2 [PMID 15475732]; SLC6A2 [PMID 11082428].
sodium(1+) affects SLC6A2, SLC6A3.
adrenaline affects SLC18A1, SLC18A2, SLC6A15, SLC6A16, SLC6A17, SLC6A18, SLC6A19, SLC6A20.
dioleoyl phosphatidic acid affects SLC18A2.
DBH changes the state of SLC18A1, SLC18A2.
TH changes the state of SLC18A2 [PMID 7912402, 10661506, 19815691, 21310168].
DBH catalyses a step that precedes the step catalysed by INMT, NNMT; PNMT [PMID 567644, 11900856, 13863458, 14416204].
DDC catalyses a step that precedes the step catalysed by DBH [PMID 567644, 4091266, 14416204].
tyrosine is consumed under control of TH.
dopamine is consumed under control of COMT [PMID 11160877]; DBH.
(R)-noradrenaline is consumed under control of COMT [PMID 11160877]; INMT, MAOB, NNMT, PNMT; MAOA [PMID 10647887, 18361446, 21405131].
adrenaline is consumed under control of COMT; MAOA, MAOB [PMID 8920635, 9653080, 15035803].
dioleoyl phosphatidic acid is consumed under control of DDC.
tyrosine is used to produce dioleoyl phosphatidic acid.
dopamine is used to produce (R)-noradrenaline.
(R)-noradrenaline is used to produce adrenaline.
dioleoyl phosphatidic acid is used to produce dopamine.
DBH controls production of (R)-noradrenaline.
DDC controls production of dopamine.
Each of INMT, NNMT, PNMT controls production of adrenaline.
TH controls production of dioleoyl phosphatidic acid.

Genes (19): COMT, DBH, DDC, INMT, MAOA, MAOB, NNMT, PNMT, SLC18A1, SLC18A2, SLC6A15, SLC6A16, SLC6A17, SLC6A18, SLC6A19, SLC6A2, SLC6A20, SLC6A3, TH
Small molecules (6): (R)-noradrenaline; adrenaline; dioleoyl phosphatidic acid; dopamine; sodium(1+); tyrosine

Pathway: Adrenaline and noradrenaline biosynthesis